MNXR116014: glucoside 3-dehydrogenase (cytochrome c)

Reaction: lactose (MNXM1104432) + 2 an oxidized c-type cytochrome (MNXM230) = 3'-ketolactose (MNXM1104439) + 2 H(+) (MNXM1) + 2 a reduced c-type cytochrome (MNXM731959)
Mass and charge balanced.
EC numbers: 1.1.2.11 (glucoside 3-dehydrogenase (cytochrome c))

The same reaction in each source database:
- MetaCyc LACTOSE-DEHYDRO-RXN: lactose + 2 an oxidized c-type cytochrome => 3'-dehydrolactose + 2 a reduced c-type cytochrome + 2 H+
